Possible Homo sapiens genes, matched automatically to the figure's text: HAND2-AS1, ROR2, EGFR, MTOR
Possible Mus musculus genes, matched automatically to the figure's text: Wnt5a, Ror2, Myc, Egfr, Mtor

Caption: Signal pathways, transcription factors and ncRNAs that regulate glycolysis in osteosarcoma. The enhancement of glycolysis in osteosarcoma promotes the malignant behaviors such as proliferation, metastasis and drug resistance of osteosarcoma cells. Most miRNAs inhibit the progression of osteosarcoma by inhibiting glycolysis, with the exception of miR-21-5p and miR-522-3p. Most lncRNAs promotes the progression of osteosarcoma by promoting glycolysis, with the exception of lncRNA-SARCC and lncRNAHAND2-AS1. All circRNAs promote osteosarcoma progression by promoting glycolysis. Transcription factors c-myc and HIF-1α promote glycolysis and osteosarcoma progression. Signal pathways PI3K/AKT, AKT/mTOR, NF-κB, TGF-β, EGFR, Wnt/β-catenin, Wnt5a/Ror2 promote glycolysis pathway and osteosarcoma progression.
Paper: The roles of glycolysis in osteosarcoma. Zuxi Feng, et al. Front Pharmacol. 2022;13:950886. PMC9428632, F4
Pathway figure: Roles of glycolysis in osteosarcoma
